Organism: Homo sapiens

Regulation collected from pathway and interaction resources:
1. DNMT1 (DNA (cytosine-5)-methyltransferase 1) represses transcription of [this gene product] [TransmiR; PMID 28222434]
2. EGR1 (Early growth response protein 1) regulates transcription of [this gene product] [TransmiR; PMID 20811575]
3. ESR2 (Estrogen receptor beta) represses transcription of [this gene product] [TransmiR; PMID 22231442]
4. EZH2 (Histone-lysine N-methyltransferase EZH2) represses transcription of [this gene product] [TransmiR; PMID 25890085]
5. MYC (Myc proto-oncogene protein) represses transcription of [this gene product] [TransmiR; PMID 25311243]
6. RUNX3 (Runt-related transcription factor 3) induces transcription of [this gene product] [TransmiR; PMID 24447545]

Target: hsa-miR-30a-5p
Identifier: MIMAT0000087